# Cx30.2
Class: ion channel
Family: Connexins and Pannexins
Genes: human GJC3; mouse Gjc3; rat Gjc3

Ligands:
- Endogenous: Ca2+ (inhibitor, non-selective; human; blocked by raising external Ca2+)
- Approved drug: flufenamic acid (inhibitor, non-selective; human)
- carbenoxolone (inhibitor, non-selective; human)
- octanol (inhibitor, non-selective; human)